# COA5
Organism: Homo sapiens
Identifier: Q86WW8
Protein name: Cytochrome c oxidase assembly factor 5

Regulation collected from pathway and interaction resources:
1. FOXP3 (Forkhead box protein P3) regulates transcription of COA5 [HTRIdb; PMID 20554955]

Intercellular roles and location: intracellular